2-amino-5-methyl-muconate semialdehyde (cpd25581) in ModelSEED biochemistry

formula C7H9NO3, charge 0, mass 155.0; SMILES C/C(C=O)=C\C=C(/[NH3+])C(=O)[O-]; InChIKey RJEIXJLDJPPFTI-JGJYBARTSA-N

Synonyms: (2Z,4E)-2-amino-5-methyl-6-oxohexa-2,4-dienoate; (2Z,4E)-2-amino-5-methyl-muconate semialdehyde; (2Z,4E)-2-amino-5-methyl-muconic semialdehyde; 2-amino-5-methyl-muconic semialdehyde

MetaCyc CPD-9148

Formed in:
- O2 + 2-amino-5-methylphenol => 2-amino-5-methyl-muconate semialdehyde (rxn25179, EC 1.13.11.74)
Consumed in:
- 2-amino-5-methyl-muconate semialdehyde => H2O + H+ + 5-methyl-picolinate (rxn25177)
- H2O + NAD + 2-amino-5-methyl-muconate semialdehyde => NADH + 2 H+ + 2-amino-5-methyl-muconate (rxn25178)